MNXR105575: Amino Acid-Polyamine-Organocation (APC)

Reaction: L-proline (MNXM114) [side 1] + L-tyrosine (MNXM76) [side 2] = L-proline (MNXM114) [side 2] + L-tyrosine (MNXM76) [side 1]
Mass and charge balanced. Transport between compartments.
Compounds:
- L-proline (MNXM114; chebi:60039), C5H9NO2, charge 0, SMILES O=C([O-])[C@@H]1CCC[NH2+]1
- L-tyrosine (MNXM76; chebi:58315), C9H11NO3, charge 0, SMILES [NH3+][C@@H](CC1=CC=C(O)C=C1)C(=O)[O-]
EC numbers: 2.A.3.8.1

The same reaction in each source database:
- BiGG r1629 (Amino Acid-Polyamine-Organocation (APC)): L-Tyrosine [cytosol] + L-Proline [extracellular] = L-Proline [cytosol] + L-Tyrosine [extracellular]
- VMH r1629: L-proline [cytosol] + L-tyrosine [extracellular] => L-tyrosine [cytosol] + L-proline [extracellular]
